EC 6.3.5.7: glutaminyl-tRNA synthase (glutamine-hydrolyzing) (part 1 of 2)

Reaction catalysed:
- L-glutamyl-tRNA(Gln) + L-glutamine + ATP + H2O = L-glutaminyl-tRNA(Gln) + L-glutamate + ADP + phosphate + H(+)
Other names: GatCAB; GatDE; GatFAB; Glu-AdT; glutamyl-tRNA(Gln) amidotransferase; Glu-tRNA(Gln) amidotransferase
Comments:
- In systems lacking discernible glutamine--tRNA ligase (EC 6.1.1.18), glutaminyl-tRNA(Gln) is formed by a two-enzyme system.
- In the first step, a nondiscriminating ligase (EC 6.1.1.24) mischarges tRNA(Gln) with glutamate, forming glutamyl-tRNA(Gln).
- The glutamyl-tRNA(Gln) is not used in protein synthesis until the present enzyme converts it into glutaminyl-tRNA(Gln) (glutamyl-tRNA(Glu) is not a substrate for this enzyme).
- A glutaminase subunit (cf. EC 3.5.1.2) produces an ammonia molecule that is transferred by a 30 A tunnel to a synthase subunit, where it is ligated to the carboxy group that has been activated by phosphorylation.
- Some bacterial GatCAB complexes also has the activity of EC 6.3.5.6.
Class: Ligases (EC 6.-.-.-) > Forming carbon-nitrogen bonds (EC 6.3.-.-) > Carbon--nitrogen ligases with glutamine as amido-N-donor (EC 6.3.5.-)
Rhea reactions: L-glutamyl-tRNA(Gln) + L-glutamine + ATP + H2O = L-glutaminyl-tRNA(Gln) + L-glutamate + ADP + phosphate + H(+) (RHEA:17521)
Cofactors recorded on its proteins: Mg(2+) (637)

Swiss-Prot proteins (637 in 633 organisms):
- Acaryochloris marina (strain MBIC 11017): gatB (B0BZQ6)
- Acidiphilium cryptum (strain JF-5): gatB (A5FWV7)
- Acinetobacter baylyi (strain ATCC 33305 / BD413 / ADP1): gatB (Q6FDY4)
- Aedes aegypti (Yellowfever mosquito) (Culex aegypti): AAEL009908 (Q16UG2)
- Aeropyrum pernix (strain ATCC 700893 / DSM 11879 / JCM 9820 / NBRC 100138 / K1): gatB (Q9YB79)
- Afipia carboxidovorans (strain ATCC 49405 / DSM 1227 / KCTC 32145 / OM5) (Oligotropha carboxidovorans): gatB (B6JFW6)
- Agathobacter rectalis (strain ATCC 33656 / DSM 3377 / JCM 17463 / KCTC 5835 / VPI 0990) (Eubacterium rectale): gatB (C4ZHC0)
- Agrobacterium fabrum (strain C58 / ATCC 33970) (Agrobacterium tumefaciens (strain C58)): gatB (Q8UFS3)
- Ajellomyces capsulatus (strain H143) (Darling's disease fungus) (Histoplasma capsulatum): HCDG_08617 (C6HRN2)
- Ajellomyces dermatitidis (strain ER-3 / ATCC MYA-2586) (Blastomyces dermatitidis): BDCG_00769 (C5G7E1)
- Albidiferax ferrireducens (strain ATCC BAA-621 / DSM 15236 / T118) (Rhodoferax ferrireducens): gatB (Q21RH8)
- Alcanivorax borkumensis (strain ATCC 700651 / DSM 11573 / NCIMB 13689 / SK2): gatB (Q0VS73)
- Alkalilimnicola ehrlichii (strain ATCC BAA-1101 / DSM 17681 / MLHE-1): gatB (Q0ACB6)
- Anaeromyxobacter dehalogenans (strain 2CP-C): gatB (Q2IH95)
- Anaeromyxobacter dehalogenans (strain ATCC BAA-258 / DSM 21875 / 2CP-1): gatB (B8JBQ0)
- Anaeromyxobacter sp. (strain Fw109-5): gatB (A7HIG8)
- Anaeromyxobacter sp. (strain K): gatB (B4UIV0)
- Anaplasma marginale (strain Florida): gatB (B9KI71)
- Anaplasma marginale (strain St. Maries): gatB (Q5PB50)
- Anaplasma phagocytophilum (strain HZ): gatB (Q2GKN0)
- Aquifex aeolicus (strain VF5): gatB (O66766)
- Arabidopsis thaliana (Mouse-ear cress): GATB (Q9FV81)
- Archaeoglobus fulgidus (strain ATCC 49558 / DSM 4304 / JCM 9628 / NBRC 100126 / VC-16): gatB (O28164)
- Aromatoleum aromaticum (strain DSM 19018 / LMG 30748 / EbN1) (Azoarcus sp. (strain EbN1)): gatB (Q5P4D1)
- Arthrobacter sp. (strain FB24): gatB (A0JUI2)
- Arthroderma otae (strain ATCC MYA-4605 / CBS 113480) (Microsporum canis): MCYG_05531 (C5FS59)
- Aspergillus clavatus (strain ATCC 1007 / CBS 513.65 / DSM 816 / NCTC 3887 / NRRL 1 / QM 1276 / 107): ACLA_039340 (A1CKP5)
- Aspergillus fischeri (strain ATCC 1020 / DSM 3700 / CBS 544.65 / FGSC A1164 / JCM 1740 / NRRL 181 / WB 181) (Neosartorya fischeri): NFIA_065860 (A1D6S8)
- Aspergillus flavus (strain ATCC 200026 / FGSC A1120 / IAM 13836 / NRRL 3357 / JCM 12722 / SRRC 167): AFLA_031190 (B8N3N5)
- Aspergillus fumigatus (strain ATCC MYA-4609 / CBS 101355 / FGSC A1100 / Af293) (Neosartorya fumigata): AFUA_3G11440 (Q4WY16)
- Aspergillus fumigatus (strain CBS 144.89 / FGSC A1163 / CEA10) (Neosartorya fumigata): AFUB_037730 (B0XXK5)
- Aspergillus nidulans (strain FGSC A4 / ATCC 38163 / CBS 112.46 / NRRL 194 / M139) (Emericella nidulans): nempA (Q33446)
- Aspergillus niger (strain ATCC MYA-4892 / CBS 513.88 / FGSC A1513): An02g07260 (A2QDI9)
- Aspergillus oryzae (strain ATCC 42149 / RIB 40) (Yellow koji mold): AO090003000698 (Q2UKS0)
- Azoarcus olearius: gatB (A1K1T3)
- Azorhizobium caulinodans (strain ATCC 43989 / DSM 5975 / JCM 20966 / LMG 6465 / NBRC 14845 / NCIMB 13405 / ORS 571): gatB (A8ICV0)
- Azotobacter vinelandii (strain DJ / ATCC BAA-1303): gatB (C1DQ36)
- Bacillus anthracis: gatB (Q81ZE7)
- Bacillus anthracis (strain A0248): gatB (C3PBQ5)
- Bacillus anthracis (strain CDC 684 / NRRL 3495): gatB (C3L560)
- Bacillus cereus (strain 03BB102): gatB (C1EV89)
- Bacillus cereus (strain AH187): gatB (B7HSY1)
- Bacillus cereus (strain AH820): gatB (B7JMB3)
- Bacillus cereus (strain ATCC 10987 / NRS 248): gatB (Q73EK7)
- Bacillus cereus (strain ATCC 14579 / DSM 31 / CCUG 7414 / JCM 2152 / NBRC 15305 / NCIMB 9373 / NCTC 2599 / NRRL B-3711): gatB (Q81IN2)
- Bacillus cereus (strain B4264): gatB (B7H4W3)
- Bacillus cereus (strain G9842): gatB (B7IUY0)
- Bacillus cereus (strain Q1): gatB (B9J1N1)
- Bacillus cereus (strain ZK / E33L): gatB (Q63GQ9)
- Bacillus cytotoxicus (strain DSM 22905 / CIP 110041 / 391-98 / NVH 391-98): gatB (A7GKK4)
- Bacillus licheniformis (strain ATCC 14580 / DSM 13 / JCM 2505 / CCUG 7422 / NBRC 12200 / NCIMB 9375 / NCTC 10341 / NRRL NRS-1264 / Gibson 46): gatB (Q65MP7)
- Bacillus mycoides (strain KBAB4) (Bacillus weihenstephanensis): gatB (A9VRH8)
- Bacillus pumilus (strain SAFR-032): gatB (A8FAS1)
- Bacillus subtilis (strain 168): gatB (O30509)
- Bacillus thuringiensis (strain Al Hakam): gatB (A0R922)
- Bacillus thuringiensis subsp. konkukian (strain 97-27): gatB (Q6HP80)
- Bacillus velezensis (strain DSM 23117 / BGSC 10A6 / LMG 26770 / FZB42) (Bacillus amyloliquefaciens subsp. plantarum): gatB (A7Z268)
- Bartonella bacilliformis (strain ATCC 35685 / KC583 / Herrer 020/F12,63): gatB (A1USB4)
- Bartonella henselae (strain ATCC 49882 / DSM 28221 / CCUG 30454 / Houston 1) (Rochalimaea henselae): gatB (Q6G3Y7)
- Bartonella quintana (strain Toulouse) (Rochalimaea quintana): gatB (Q6FZK7)
- Bartonella tribocorum (strain DSM 28219 / CCUG 45778 / CIP 105476 / IBS 506): gatB (A9ISC3)
- Bdellovibrio bacteriovorus (strain ATCC 15356 / DSM 50701 / NCIMB 9529 / HD100): gatB (P61341)
- Beijerinckia indica subsp. indica (strain ATCC 9039 / DSM 1715 / NCIMB 8712): gatB (B2IEA3)
- Bifidobacterium animalis subsp. lactis (strain AD011): gatB (B8DSI2)
- Bifidobacterium longum (strain DJO10A): gatB (B3DU31)
- Bifidobacterium longum (strain NCC 2705): gatB (Q8G769)
- Bifidobacterium longum subsp. infantis (strain ATCC 15697 / DSM 20088 / JCM 1222 / NCTC 11817 / S12): gatB (B7GTU7)
- Blastomyces gilchristii (strain SLH14081) (Blastomyces dermatitidis): BDBG_06294 (C5JUE6)
- Bordetella avium (strain 197N): gatB (Q2KU71)
- Bordetella bronchiseptica (strain ATCC BAA-588 / NCTC 13252 / RB50) (Alcaligenes bronchisepticus): gatB (Q7WEV0)
- Bordetella parapertussis (strain 12822 / ATCC BAA-587 / NCTC 13253): gatB (Q7W3H6)
- Bordetella pertussis (strain Tohama I / ATCC BAA-589 / NCTC 13251): gatB (Q7VSN3)
- Bordetella petrii (strain ATCC BAA-461 / DSM 12804 / CCUG 43448 / CIP 107267 / Se-1111R): gatB (A9I0H0)
- Borrelia duttonii (strain Ly): gatB (B5RLS6)
- Borrelia garinii subsp. bavariensis (strain ATCC BAA-2496 / DSM 23469 / PBi) (Borreliella bavariensis): gatB (Q661S6)
- Borrelia hermsii (strain HS1 / DAH): gatB (B2S048)
- Borrelia recurrentis (strain A1): gatB (B5RRF5)
- Borrelia turicatae (strain 91E135): gatB (A1QZD3)
- Borreliella afzelii (strain PKo) (Borrelia afzelii): gatB (Q0SNH1)
- Borreliella burgdorferi (strain ATCC 35210 / DSM 4680 / CIP 102532 / B31) (Borrelia burgdorferi): gatB (O51316)
- Borreliella burgdorferi (strain ZS7) (Borrelia burgdorferi): gatB (B7J1R6)
- Brachyspira hyodysenteriae (strain ATCC 49526 / WA1): gatB (C0R214)
- Bradyrhizobium diazoefficiens (strain JCM 10833 / BCRC 13528 / IAM 13628 / NBRC 14792 / USDA 110): gatB (Q89K31)
- Bradyrhizobium sp. (strain BTAi1 / ATCC BAA-1182): gatB (A5EKP2)
- Brevibacillus brevis (strain 47 / JCM 6285 / NBRC 100599): gatB (C0Z4E5)
- Brucella abortus (strain 2308): gatB (Q2YNL2)
- Brucella abortus (strain S19): gatB (B2S5D2)
- Brucella abortus biovar 1 (strain 9-941): gatB (Q57DK8)
- Brucella anthropi (strain ATCC 49188 / DSM 6882 / CCUG 24695 / JCM 21032 / LMG 3331 / NBRC 15819 / NCTC 12168 / Alc 37) (Ochrobactrum anthropi): gatB (A6X191)
- Brucella canis (strain ATCC 23365 / NCTC 10854 / RM-666): gatB (A9MAS2)
- Brucella melitensis biotype 1 (strain ATCC 23456 / CCUG 17765 / NCTC 10094 / 16M): gatB (P64197)
- Brucella melitensis biotype 2 (strain ATCC 23457): gatB (C0RIN3)
- Brucella ovis (strain ATCC 25840 / 63/290 / NCTC 10512): gatB (A5VQ81)
- Brucella suis (strain ATCC 23445 / NCTC 10510): gatB (B0CLM5)
- Brucella suis biovar 1 (strain 1330): gatB (P64198)
- Burkholderia ambifaria (strain ATCC BAA-244 / DSM 16087 / CCUG 44356 / LMG 19182 / AMMD) (Burkholderia cepacia (strain AMMD)): gatB (Q0BAV5)
- Burkholderia ambifaria (strain MC40-6): gatB (B1YPV7)
- Burkholderia cenocepacia (strain ATCC BAA-245 / DSM 16553 / LMG 16656 / NCTC 13227 / J2315 / CF5610) (Burkholderia cepacia (strain J2315)): gatB (B4E7X7)
- Burkholderia cenocepacia (strain HI2424): gatB (A0KBH8)
- Burkholderia lata (strain ATCC 17760 / DSM 23089 / LMG 22485 / NCIMB 9086 / R18194 / 383): gatB (Q39BW4)
- Burkholderia mallei (strain ATCC 23344): gatB (Q62MR3)
- Burkholderia mallei (strain NCTC 10229): gatB (A2S8J0)
- Burkholderia mallei (strain NCTC 10247): gatB (A3MNR7)
- Burkholderia mallei (strain SAVP1): gatB (A1V775)
- Burkholderia multivorans (strain ATCC 17616 / 249): gatB (A9AC50)
- Burkholderia orbicola (strain AU 1054): gatB (Q1BSL3)
- Burkholderia orbicola (strain MC0-3): gatB (B1K0H6)
- Burkholderia pseudomallei (strain 1106a): gatB (A3NQ46)
- Burkholderia pseudomallei (strain 1710b): gatB (Q3JXC0)
- Burkholderia pseudomallei (strain 668): gatB (A3N4F5)
- Burkholderia pseudomallei (strain K96243): gatB (Q63YJ8)
- Burkholderia thailandensis (strain ATCC 700388 / DSM 13276 / CCUG 48851 / CIP 106301 / E264): gatB (Q2T292)
- Burkholderia vietnamiensis (strain G4 / LMG 22486) (Burkholderia cepacia (strain R1808)): gatB (A4JIS9)
- Caldanaerobacter subterraneus subsp. tengcongensis (strain DSM 15242 / JCM 11007 / NBRC 100824 / MB4) (Thermoanaerobacter tengcongensis): gatB (Q8RC39)
- Caldicellulosiruptor bescii (strain ATCC BAA-1888 / DSM 6725 / KCTC 15123 / Z-1320) (Anaerocellum thermophilum): gatB (B9MQ85)
- Caldicellulosiruptor saccharolyticus (strain ATCC 43494 / DSM 8903 / Tp8T 6331): gatB (A4XHY9)
- Campylobacter curvus (strain 525.92): gatB (A7GYS1)
- Campylobacter fetus subsp. fetus (strain 82-40): gatB (A0RP16)
- Campylobacter hominis (strain ATCC BAA-381 / DSM 21671 / CCUG 45161 / LMG 19568 / NCTC 13146 / CH001A): gatB (A7I1W4)
- Campylobacter jejuni (strain RM1221): gatB (Q5HTR7)
- Campylobacter jejuni subsp. doylei (strain ATCC BAA-1458 / RM4099 / 269.97): gatB (A7H2I0)
- Campylobacter jejuni subsp. jejuni serotype O:2 (strain ATCC 700819 / NCTC 11168): gatB (Q9PN98)
- Campylobacter jejuni subsp. jejuni serotype O:23/36 (strain 81-176): gatB (A1W0I1)
- Campylobacter jejuni subsp. jejuni serotype O:6 (strain 81116 / NCTC 11828): gatB (A8FMQ3)
- Candida albicans (strain SC5314 / ATCC MYA-2876) (Yeast): PET112 (Q5A9Z1)
- Candida albicans (strain WO-1) (Yeast): PET112 (C4YE90)
- Candida dubliniensis (strain CD36 / ATCC MYA-646 / CBS 7987 / NCPF 3949 / NRRL Y-17841) (Yeast): PET112 (B9W7X4)
- Candida glabrata (strain ATCC 2001 / BCRC 20586 / JCM 3761 / NBRC 0622 / NRRL Y-65 / CBS 138) (Yeast) (Nakaseomyces glabratus): PET112 (Q6FXR9)
- Candida tropicalis (strain ATCC MYA-3404 / T1) (Yeast): PET112 (C5MFG4)
- Carboxydothermus hydrogenoformans (strain ATCC BAA-161 / DSM 6008 / Z-2901): gatB (Q3AD35)
- Caulobacter vibrioides (strain ATCC 19089 / CIP 103742 / CB 15) (Caulobacter crescentus): gatB (Q9A5L1)
- Cellvibrio japonicus (strain Ueda107) (Pseudomonas fluorescens subsp. cellulosa): gatB (B3PC09)
- Cereibacter sphaeroides (strain ATCC 17023 / DSM 158 / JCM 6121 / CCUG 31486 / LMG 2827 / NBRC 12203 / NCIMB 8253 / ATH 2.4.1.) (Rhodobacter sphaeroides): gatB (Q3J4Z8)
- Cereibacter sphaeroides (strain ATCC 17025 / ATH 2.4.3) (Rhodobacter sphaeroides): gatB (A4WX55)
- Cereibacter sphaeroides (strain ATCC 17029 / ATH 2.4.9) (Rhodobacter sphaeroides): gatB (A3PHJ3)
- Cereibacter sphaeroides (strain KD131 / KCTC 12085) (Rhodobacter sphaeroides): gatB (B9KMT6)
- Chelativorans sp. (strain BNC1): gatB (Q11HL0)
- Chlamydia abortus (strain DSM 27085 / S26/3) (Chlamydophila abortus): gatB (Q5L6I8)
- Chlamydia caviae (strain ATCC VR-813 / DSM 19441 / 03DC25 / GPIC) (Chlamydophila caviae): gatB (Q823W6)
- Chlamydia felis (strain Fe/C-56) (Chlamydophila felis): gatB (Q253Q2)
- Chlamydia muridarum (strain MoPn / Nigg): gatB (Q9PL36)
- Chlamydia pneumoniae (Chlamydophila pneumoniae): gatB (Q9Z9G6)
- Chlamydia trachomatis serovar A (strain ATCC VR-571B / DSM 19440 / HAR-13): gatB (Q3KN18)
- Chlamydia trachomatis serovar D (strain ATCC VR-885 / DSM 19411 / UW-3/Cx): gatB (O84007)
- Chlamydia trachomatis serovar L2 (strain ATCC VR-902B / DSM 19102 / 434/Bu): gatB (B0B9B1)
- Chlamydia trachomatis serovar L2b (strain UCH-1/proctitis): gatB (B0BAZ0)
- Chlorobaculum parvum (strain DSM 263 / NCIMB 8327) (Chlorobium vibrioforme subsp. thiosulfatophilum): gatB (B3QRD6)
- Chlorobaculum tepidum (strain ATCC 49652 / DSM 12025 / NBRC 103806 / TLS) (Chlorobium tepidum): gatB (Q8KAE8)
- Chlorobium chlorochromatii (strain CaD3): gatB (Q3APF2)
- Chlorobium limicola (strain DSM 245 / NBRC 103803 / 6330): gatB (B3EHE8)
- Chlorobium luteolum (strain DSM 273 / BCRC 81028 / 2530) (Pelodictyon luteolum): gatB (Q3B6H8)
- Chlorobium phaeobacteroides (strain BS1): gatB (B3EP77)
- Chlorobium phaeobacteroides (strain DSM 266 / SMG 266 / 2430): gatB (A1BJ58)
- Chloroherpeton thalassium (strain ATCC 35110 / GB-78): gatB (B3QTR8)
- Chromobacterium violaceum (strain ATCC 12472 / DSM 30191 / JCM 1249 / CCUG 213 / NBRC 12614 / NCIMB 9131 / NCTC 9757 / MK): gatB (Q7NPY8)
- Citrifermentans bemidjiense (strain ATCC BAA-1014 / DSM 16622 / JCM 12645 / Bem) (Geobacter bemidjiensis): gatB (B5ED20)
- Clavibacter michiganensis subsp. michiganensis (strain NCPPB 382): gatB (A5CQV0)
- Clavibacter sepedonicus (Clavibacter michiganensis subsp. sepedonicus): gatB (B0RGB2)
- Clavispora lusitaniae (strain ATCC 42720) (Yeast) (Candida lusitaniae): PET112 (C4Y459)
- Clostridium acetobutylicum (strain ATCC 824 / DSM 792 / JCM 1419 / IAM 19013 / LMG 5710 / NBRC 13948 / NRRL B-527 / VKM B-1787 / 2291 / W): gatB1 (Q97FQ8), gatB2 (Q97EX9)
- Clostridium beijerinckii (strain ATCC 51743 / NCIMB 8052) (Clostridium acetobutylicum): gatB (A6LVB6)
- Clostridium botulinum (strain 657 / Type Ba4): gatB (C3KU96)
- Clostridium botulinum (strain ATCC 19397 / Type A): gatB (A7FYL2)
- Clostridium botulinum (strain Alaska E43 / Type E3): gatB (B2UZ27)
- Clostridium botulinum (strain Eklund 17B / Type B): gatB (B2TJ00)
- Clostridium botulinum (strain Hall / ATCC 3502 / NCTC 13319 / Type A): gatB (A5I6Z2)
- Clostridium botulinum (strain Kyoto / Type A2): gatB (C1FLD8)
- Clostridium botulinum (strain Langeland / NCTC 10281 / Type F): gatB (A7GIK1)
- Clostridium botulinum (strain Loch Maree / Type A3): gatB (B1L1G8)
- Clostridium botulinum (strain Okra / Type B1): gatB (B1INF6)
- Clostridium kluyveri (strain ATCC 8527 / DSM 555 / NBRC 12016 / NCIMB 10680 / K1): gatB (A5N2W5)
- Clostridium kluyveri (strain NBRC 12016): gatB (B9DWL7)
- Clostridium novyi (strain NT): gatB (A0Q2P9)
- Clostridium tetani (strain Massachusetts / E88): gatB (Q891I2)
- Coprothermobacter proteolyticus (strain ATCC 35245 / DSM 5265 / OCM 4 / BT): gatB (B5Y6U9)
- Corynebacterium diphtheriae (strain ATCC 700971 / NCTC 13129 / Biotype gravis): gatB (P61342)
- Corynebacterium efficiens (strain DSM 44549 / YS-314 / AJ 12310 / JCM 11189 / NBRC 100395): gatB (Q8FPY5)
- Corynebacterium glutamicum (strain ATCC 13032 / DSM 20300 / JCM 1318 / BCRC 11384 / CCUG 27702 / LMG 3730 / NBRC 12168 / NCIMB 10025 / NRRL B-2784 / 534): gatB (Q8NR05)
- Corynebacterium glutamicum (strain R): gatB (A4QDM0)
- Corynebacterium jeikeium (strain K411): gatB (Q4JUN0)
- Coxiella burnetii (strain CbuG_Q212) (Coxiella burnetii (strain Q212)): gatB (B6IZ24)
- Coxiella burnetii (strain CbuK_Q154) (Coxiella burnetii (strain Q154)): gatB (B6J4H6)
- Coxiella burnetii (strain Dugway 5J108-111): gatB (A9KBI1)
- Coxiella burnetii (strain RSA 331 / Henzerling II): gatB (A9N8Z5)
- Coxiella burnetii (strain RSA 493 / Nine Mile phase I): gatB (Q83BM8)
- Crocosphaera subtropica (strain ATCC 51142 / BH68) (Cyanothece sp. (strain ATCC 51142)): gatB (B1WYK7)
- Cryptococcus deneoformans (strain JEC21 / ATCC MYA-565) (Cryptococcus neoformans var. neoformans serotype D): CNG00570 (Q5KEG8)
- Culex quinquefasciatus (Southern house mosquito) (Culex pungens): CPIJ001717 (B0W3H3)
- Cupriavidus metallidurans (strain ATCC 43123 / DSM 2839 / NBRC 102507 / CH34) (Ralstonia metallidurans): gatB (Q1LSE4)
- Cupriavidus necator (strain ATCC 17699 / DSM 428 / KCTC 22496 / NCIMB 10442 / H16 / Stanier 337) (Ralstonia eutropha): gatB (Q0KFG1)
- Cupriavidus pinatubonensis (strain JMP 134 / LMG 1197) (Cupriavidus necator (strain JMP 134)): gatB (Q477I0)
- Cupriavidus taiwanensis (strain DSM 17343 / BCRC 17206 / CCUG 44338 / CIP 107171 / LMG 19424 / R1) (Ralstonia taiwanensis (strain LMG 19424)): gatB (B2AG22)
- Cutibacterium acnes (strain DSM 16379 / KPA171202) (Propionibacterium acnes): gatB (Q6A8P4)
- Danio rerio (Zebrafish) (Brachydanio rerio): gatb (Q7T010)
- Debaryomyces hansenii (strain ATCC 36239 / CBS 767 / BCRC 21394 / JCM 1990 / NBRC 0083 / IGC 2968) (Yeast) (Torulaspora hansenii): PET112 (Q6BT30)
- Dechloromonas aromatica (strain RCB): gatB (Q47JV2)
- Dehalococcoides mccartyi (strain ATCC BAA-2266 / KCTC 15142 / 195) (Dehalococcoides ethenogenes (strain 195)): gatB (Q3Z6A1)
- Dehalococcoides mccartyi (strain CBDB1): gatB (Q3ZW41)
- Deinococcus deserti (strain DSM 17065 / CIP 109153 / LMG 22923 / VCD115): gatB (C1CZY8)
- Deinococcus radiodurans (strain ATCC 13939 / DSM 20539 / JCM 16871 / CCUG 27074 / LMG 4051 / NBRC 15346 / NCIMB 9279 / VKM B-1422 / R1): gatB (Q9RRD7)
- Desulfatibacillum aliphaticivorans: gatB (B8FJV3)
- Desulfotalea psychrophila (strain LSv54 / DSM 12343): gatB (Q6AQD0)
- Desulfovibrio desulfuricans (strain ATCC 27774 / DSM 6949 / MB): gatB (B8J0A8)
- Dichelobacter nodosus (strain VCS1703A): gatB (A5EW27)
- Dictyostelium discoideum (Social amoeba): DDB_G0268776 (Q55ER8)
- Dinoroseobacter shibae (strain DSM 16493 / NCIMB 14021 / DFL 12): gatB (A8LI95)
- Drosophila melanogaster (Fruit fly): GatB (Q9VCD0)
- Ectopseudomonas mendocina (strain ymp) (Pseudomonas mendocina): gatB (A4XQK5)
- Ehrlichia canis (strain Jake): gatB (Q3YSJ0)
- Ehrlichia chaffeensis (strain ATCC CRL-10679 / Arkansas): gatB (Q2GG24)
- Ehrlichia ruminantium (strain Gardel): gatB (Q5FHD2)
- Ehrlichia ruminantium (strain Welgevonden): gatB (Q5HBP2)
- Ehrlichia sennetsu (strain ATCC VR-367 / Miyayama) (Neorickettsia sennetsu): gatB (Q2GEW1)
- Elusimicrobium minutum (strain Pei191): gatB (B2KE80)
- Endomicrobium trichonymphae: gatB (B1GZD2)
- Enterococcus faecalis (strain ATCC 700802 / V583): gatB (Q837V2)
- Eremothecium gossypii (strain ATCC 10895 / CBS 109.51 / FGSC 9923 / NRRL Y-1056) (Yeast) (Ashbya gossypii): PET112 (Q751Q9)
- Erythrobacter litoralis (strain HTCC2594): gatB (Q2ND71)
- Finegoldia magna (strain ATCC 29328 / DSM 20472 / WAL 2508) (Peptostreptococcus magnus): gatB (B0RZW3)
- Francisella tularensis subsp. holarctica (strain FTNF002-00 / FTA): gatB (A7NEM0)
- Francisella tularensis subsp. holarctica (strain LVS): gatB (Q2A1D9)
- Francisella tularensis subsp. holarctica (strain OSU18): gatB (Q0BK41)
- Francisella tularensis subsp. mediasiatica (strain FSC147): gatB (B2SEM7)
- Francisella tularensis subsp. novicida (strain ATCC 15482 / CCUG 33449 / U112): gatB (A0Q8I1)
- Francisella tularensis subsp. tularensis (strain FSC 198): gatB (Q14K48)
- Francisella tularensis subsp. tularensis (strain SCHU S4 / Schu 4): gatB (Q5NIP5)
- Francisella tularensis subsp. tularensis (strain WY96-3418): gatB (A4IVY4)
- Frankia casuarinae (strain DSM 45818 / CECT 9043 / HFP020203 / CcI3): gatB (Q2J6U8)
- Fusarium vanettenii (strain ATCC MYA-4622 / CBS 123669 / FGSC 9596 / NRRL 45880 / 77-13-4) (Fusarium solani subsp. pisi): NECHADRAFT_39102 (C7YPY3)
- Fusobacterium nucleatum subsp. nucleatum (strain ATCC 25586 / DSM 15643 / BCRC 10681 / CIP 101130 / JCM 8532 / KCTC 2640 / LMG 13131 / VPI 4355): gatB (Q8R680)
- Geobacillus kaustophilus (strain HTA426): gatB (Q5L3B2)
- Geobacillus stearothermophilus (Bacillus stearothermophilus): gatB (Q93LE1)
- Geobacillus thermodenitrificans (strain NG80-2): gatB (A4IJZ3)
- Geobacter metallireducens (strain ATCC 53774 / DSM 7210 / GS-15): gatB (Q39ZK2)
- Geobacter sp. (strain M21): gatB (C6E6Z3)
- Geobacter sulfurreducens (strain ATCC 51573 / DSM 12127 / PCA): gatB (P61343)
- Geotalea daltonii (strain DSM 22248 / JCM 15807 / FRC-32) (Geobacter daltonii): gatB (B9LZ19)
- Geotalea uraniireducens (strain Rf4) (Geobacter uraniireducens): gatB (A5G9J8)
- Gillisella ampelina (strain ATCC BAA-846 / DSM 112012 / S4) (Agrobacterium vitis): gatB (B9JVJ7)
- Gloeobacter violaceus (strain ATCC 29082 / PCC 7421): gatB (Q7NI42)
- Gloeothece citriformis (strain PCC 7424) (Cyanothece sp. (strain PCC 7424)): gatB (B7KGN0)
- Gluconobacter oxydans (strain 621H) (Gluconobacter suboxydans): gatB (Q5FND4)
- Granulibacter bethesdensis (strain ATCC BAA-1260 / CGDNIH1): gatB (Q0BTK1)
- Hahella chejuensis (strain KCTC 2396): gatB (Q2SBG4)
- Halalkalibacterium halodurans (strain ATCC BAA-125 / DSM 18197 / FERM 7344 / JCM 9153 / C-125) (Bacillus halodurans): gatB (Q9Z9X0)
- Haloarcula marismortui (strain ATCC 43049 / DSM 3752 / JCM 8966 / VKM B-1809) (Halobacterium marismortui): gatB (Q5V1P6)
- Halobacterium salinarum (strain ATCC 700922 / JCM 11081 / NRC-1) (Halobacterium halobium): gatB (Q9HS93)
- Haloquadratum walsbyi (strain DSM 16790 / HBSQ001): gatB (Q18KP9)
- Halorhodospira halophila (strain DSM 244 / SL1) (Ectothiorhodospira halophila (strain DSM 244 / SL1)): gatB (A1WVR6)
- Helicobacter hepaticus (strain ATCC 51449 / 3B1): gatB (Q7VI13)
- Helicobacter pylori (strain ATCC 700392 / 26695) (Campylobacter pylori): gatB (O25372)
- Helicobacter pylori (strain HPAG1): gatB (Q1CTL2)
- Helicobacter pylori (strain J99 / ATCC 700824) (Campylobacter pylori J99): gatB (Q9ZLH6)
- Herminiimonas arsenicoxydans: gatB (A4G1L3)
- Herpetosiphon aurantiacus (strain ATCC 23779 / DSM 785 / 114-95): gatB (A9B5C4)
- Homo sapiens (Human): GATB (O75879)
- Hydrogenovibrio crunogenus (strain DSM 25203 / XCL-2) (Thiomicrospira crunogena): gatB (Q31F54)
- Jannaschia sp. (strain CCS1): gatB (Q28R79)
- Janthinobacterium sp. (strain Marseille) (Minibacterium massiliensis): gatB (A6SUD6)
- Kineococcus radiotolerans (strain ATCC BAA-149 / DSM 14245 / SRS30216): gatB (A6W7L8)
- Kluyveromyces lactis (strain ATCC 8585 / CBS 2359 / DSM 70799 / NBRC 1267 / NRRL Y-1140 / WM37) (Yeast) (Candida sphaerica): PET112 (Q6CMF5)
- Komagataella phaffii (strain GS115 / ATCC 20864) (Yeast) (Pichia pastoris): PET112 (C4R8P2)
- Laccaria bicolor (strain S238N-H82 / ATCC MYA-4686) (Bicoloured deceiver) (Laccaria laccata var. bicolor): LACBIDRAFT_231681 (B0CXE1)
- Lachancea thermotolerans (strain ATCC 56472 / CBS 6340 / NRRL Y-8284) (Yeast) (Kluyveromyces thermotolerans): PET112 (C5DE55)
- Lachnoclostridium phytofermentans (strain ATCC 700394 / DSM 18823 / ISDg) (Clostridium phytofermentans): gatB (A9KJ27)
- Lachnospira eligens (strain ATCC 27750 / DSM 3376 / VPI C15-48 / C15-B4) (Eubacterium eligens): gatB (C4Z3J5)
- Lacticaseibacillus casei (strain BL23) (Lactobacillus casei): gatB (B3WD58)
- Lacticaseibacillus paracasei (strain ATCC 334 / BCRC 17002 / CCUG 31169 / CIP 107868 / KCTC 3260 / NRRL B-441) (Lactobacillus paracasei): gatB (Q03AB9)
- Lactiplantibacillus plantarum (strain ATCC BAA-793 / NCIMB 8826 / WCFS1) (Lactobacillus plantarum): gatB (Q88XP6)
- Lactobacillus acidophilus (strain ATCC 700396 / NCK56 / N2 / NCFM): gatB (Q5FLL0)
- Lactobacillus delbrueckii subsp. bulgaricus (strain ATCC 11842 / DSM 20081 / BCRC 10696 / JCM 1002 / NBRC 13953 / NCIMB 11778 / NCTC 12712 / WDCM 00102 / Lb 14): gatB (Q1GBF3)
- Lactobacillus delbrueckii subsp. bulgaricus (strain ATCC BAA-365 / Lb-18): gatB (Q04BV6)
- Lactobacillus gasseri (strain ATCC 33323 / DSM 20243 / BCRC 14619 / CIP 102991 / JCM 1131 / KCTC 3163 / NCIMB 11718 / NCTC 13722 / AM63): gatB (Q041K6)
- Lactobacillus helveticus (strain DPC 4571): gatB (A8YTZ7)
- Lactobacillus johnsonii (strain CNCM I-12250 / La1 / NCC 533): gatB (P61344)
- Lactococcus lactis subsp. cremoris (strain MG1363): gatB (A2RHP6)
- Lactococcus lactis subsp. cremoris (strain SK11): gatB (Q032T2)
- Lactococcus lactis subsp. lactis (strain IL1403) (Streptococcus lactis): gatB (Q9CJ41)
- Laribacter hongkongensis (strain HLHK9): gatB (C1D5M8)
- Latilactobacillus sakei subsp. sakei (strain 23K) (Lactobacillus sakei subsp. sakei): gatB (Q38VD0)
- Lawsonia intracellularis (strain PHE/MN1-00): gatB (Q1MPL6)
- Legionella pneumophila (strain Corby): gatB (A5ICP3)
- Legionella pneumophila (strain Lens): gatB (Q5WVV9)
- Legionella pneumophila (strain Paris): gatB (Q5X4H4)
- Legionella pneumophila subsp. pneumophila (strain Philadelphia 1 / ATCC 33152 / DSM 7513): gatB (Q5ZUQ6)
- Leifsonia xyli subsp. xyli (strain CTCB07): gatB (Q6AEE9)
- Leptospira biflexa serovar Patoc (strain Patoc 1 / ATCC 23582 / Paris): gatB (B0SNZ7)
- Leptospira biflexa serovar Patoc (strain Patoc 1 / Ames): gatB (B0SFE8)
- Leptospira borgpetersenii serovar Hardjo-bovis (strain JB197): gatB (Q04PH9)
- Leptospira borgpetersenii serovar Hardjo-bovis (strain L550): gatB (Q055U6)
- Leptospira interrogans serogroup Icterohaemorrhagiae serovar Lai (strain 56601): gatB (Q8F9D9)
- Leptospira interrogans serogroup Icterohaemorrhagiae serovar copenhageni (strain Fiocruz L1-130): gatB (Q72VS5)
- Levilactobacillus brevis (strain ATCC 367 / BCRC 12310 / CIP 105137 / JCM 1170 / LMG 11437 / NCIMB 947 / NCTC 947) (Lactobacillus brevis): gatB (Q03Q17)
- Ligilactobacillus salivarius (strain UCC118) (Lactobacillus salivarius): gatB (Q1WSI0)
- Limosilactobacillus fermentum (strain NBRC 3956 / LMG 18251) (Lactobacillus fermentum): gatB (B2GDS5)
- Limosilactobacillus reuteri (strain DSM 20016) (Lactobacillus reuteri): gatB (A5VLG2)
- Limosilactobacillus reuteri subsp. reuteri (strain JCM 1112) (Lactobacillus reuteri): gatB (B2G8T5)
- Listeria innocua serovar 6a (strain ATCC BAA-680 / CLIP 11262): gatB (Q92AQ4)
- Listeria monocytogenes serotype 4a (strain HCC23): gatB (B8DFG9)
- Listeria monocytogenes serotype 4b (strain CLIP80459): gatB (C1KW53)
- Listeria monocytogenes serotype 4b (strain F2365): gatB (Q71YR4)
- Listeria monocytogenes serovar 1/2a (strain ATCC BAA-679 / EGD-e): gatB (Q8Y6D3)
- Listeria welshimeri serovar 6b (strain ATCC 35897 / DSM 20650 / CCUG 15529 / CIP 8149 / NCTC 11857 / SLCC 5334 / V8): gatB (A0AJK7)
- Lodderomyces elongisporus (strain ATCC 11503 / CBS 2605 / JCM 1781 / NBRC 1676 / NRRL YB-4239) (Yeast) (Saccharomyces elongisporus): PET112 (A5DWJ3)
- Lysinibacillus sphaericus (strain C3-41): gatB (B1HTX0)
- Macrococcoides caseolyticum (strain JCSC5402) (Macrococcus caseolyticus): gatB (B9E825)
- Malacoplasma penetrans (strain HF-2) (Mycoplasma penetrans): gatB (Q8EWJ2)
- Marinobacter nauticus (strain ATCC 700491 / DSM 11845 / VT8) (Marinobacter aquaeolei): gatB (A1U487)
